Pathway figure: Schematic representation of chiral 3HV production via the threonine biosynthesis pathway in metabolically engineered E
Paper: Biosynthesis of chiral 3-hydroxyvalerate from single propionate-unrelated carbon sources in metabolically engineered E. coli. Hsien-Chung Tseng, et al. Microb Cell Fact. 2010;9:96-96. PMC3000843, F1
Text mining of the figure suggests these Homo sapiens genes: THRA, TDH, HBD

Caption: Schematic representation of chiral 3HV production via the threonine biosynthesis pathway in metabolically engineered E. coli. Genes in bold are overexpressed while disrupted pathway steps are indicted by the "no" symbols. The carbon sources and main metabolic products in the system are enclosed by rectangular boxes with thick and thin lines, respectively. For glycerol utilization [,], a glycerol kinase (GK) phosphorylates glycerol to glycerol-3-phosphate, followed by oxidation to dihydroxyacetone phosphate that enters glycolysis. The oxidation reaction is catalyzed by a membrane enzyme called glycerol-3-phosphate dehydrogenase (GlpD) with concomitant production of ubiquinol (UQH2) from ubiquinone (UQ). Electrons stored in the ubiquinol are then transferred through the aerobic respiratory chain coupled with proton translocation from cytoplasm to periplasm. Both ATP and NADPH can be synthesized by an H+-driven proton movement from periplasm to cytoplasm, catalyzed by an ATP synthase and a membrane-bound transhydrogenase (PntAB), respectively.
